Relations of Homo sapiens GHITM in Comparative Toxicogenomics Database, through Pathway Commons
Pathway Commons computed the links between genes from records about chemicals. Many just mean that two genes share a chemical or a treatment in the cited papers.

GHITM has its state changed by AQP7 [PMID 11972053, 32406909]; AQP9 [PMID 11972053, 19341753, 32406909]; AS3MT [PMID 28537708, 32406909]; CTSL [PMID 23968587, 32406909]; GSTO1 [PMID 16930657, 32406909]; PNP [PMID 12928150, 19248796, 32406909]; SLCO1B1 [PMID 16479312, 32406909].
GHITM is affected by 2,3-dimethoxynaphthalene-1,4-dione [PMID 17547211]; 4,4'-sulfonyldiphenol [PMID 34186270]; CGP 52608 [PMID 28238834]; Lactic Acid [PMID 30851411]; N(alpha)-methyl-L-tryptophan [PMID 31054353]; acetylsalicylic acid [PMID 15928584]; acrylamide [PMID 32763439]; antimony(0) [PMID 17547211]; arsenite(3-) [PMID 32406909]; benzo[a]pyrene [PMID 27901495]; bisphenol A [PMID 30903817, 34186270, 37567409]; butanal [PMID 26079696]; cadmium atom [PMID 35301059]; chloropicrin [PMID 26352163]; clozapine [PMID 34122009]; copper(II) sulfate [PMID 19549813]; cyclosporin A [PMID 25562108]; dicrotophos [PMID 28302478]; dipotassium bis[mu-tartrato(4-)]diantimonate(2-) trihydrate [PMID 17547211]; doxorubicin [PMID 29803840]; isotretinoin [PMID 20436886]; ivermectin [PMID 32959892]; ozone [PMID 35430440]; perfluorooctane-1-sulfonic acid [PMID 25812627]; perfluorooctanoic acid [PMID 25812627].
GHITM is affected by sunitinib [PMID 31533062]; tunicamycin [PMID 22378314]; valproic acid [PMID 29154799].
GHITM is in a complex with G3BP1; RORA.